BST1 (Homo sapiens): relations recorded in Comparative Toxicogenomics Database
Gene-to-gene relations here were derived automatically, often by joining two papers through a shared chemical. They need not mean that one gene acts on the other.

BST1 has its expression controlled by INS [PMID 28628672].
BST1 is affected by 2,3,7,8-tetrachlorodibenzodioxine [PMID 17101203]; 3-isobutyl-1-methyl-7H-xanthine [PMID 28628672]; Bisphenol B [PMID 34186270]; Licochalcone B [PMID 33647349]; N(alpha)-methyl-L-tryptophan [PMID 31054353]; aflatoxin B1 [PMID 22100608, 30157460, 32234424]; all-trans-retinoic acid [PMID 33167477]; aristolochic acid A [PMID 33212167]; benzo[a]pyrene [PMID 27901495, 30157460, 32234424]; benzo[a]pyrene diol epoxide I [PMID 20382639]; bis(2-ethylhexyl) phthalate [PMID 31163220]; bisphenol A [PMID 31601247]; bisphenol F [PMID 28628672, 34186270]; cisplatin [PMID 27392435]; cobalt dichloride [PMID 19320972]; deoxynivalenol [PMID 31863870, 35307453]; dexamethasone [PMID 28628672]; ethylparaben [PMID 37690743]; fulvestrant [PMID 31601247]; indometacin [PMID 28628672]; methylmercury chloride [PMID 28001369]; paracetamol [PMID 26690555]; potassium chromate [PMID 22714537]; sulforaphane [PMID 26833863]; tert-butyl hydroperoxide [PMID 15336504].
BST1 is affected by troglitazone [PMID 19140230].